Model for SHBG-mediated signaling
Sex-hormone binding globulin receptor-mediated growth inhibition in breast cancer cells: a proteomics approach. VM Bowers-Morrow, et al. Breast Cancer Res. 2005;7(Suppl 2):P2.10-P2.10. PMC4233542, F1

Model for SHBG-mediated signaling. The plasma membrane binding site for SHBG is preferentially expressed in ER+ cells with a reduced proliferative index [2-4]. SHBG-R only binds steroid-free or unliganded SHBG. Following binding of unliganded SHBG to SHBG-R on the cell membrane, E2 binds to the SHBG–SHBG-R complex, thereby activating it. Activation induces the synthesis of cAMP, which, in turn, triggers downstream signaling via PKA [2-4]. The biological outcome of this signaling pathway in cells of the human breast carcinoma cell line MCF-7 is decreased E2-mediated cell growth.

Text mining of the figure suggests these Homo sapiens genes: PRKACG, PRKACA, KRIT1, PRKAR1B, PRKAR1A, SHBG, PRKAR2B, PRKAR2A, PRKACB
